SUP56 (SGD:S000006636)
Organism: Saccharomyces cerevisiae S288C
Type: Gene Ontology causal activity model

Annotated activities:
- SUP56 acts in translational elongation [PMID 9023104]
- SUP56 has triplet codon-amino acid adaptor activity [PMID 9023104]
Other statements:
- SUP56 (located in cytosol) [PMID 9023104]